Possible Homo sapiens genes, matched automatically to the figure's text: EGF, EGFR, KRAS, MTOR

Caption: The main oncogenic pathways of KRAS activation are shown in the diagram: the MAPKinases [,] are on the left and the PI3K/AKT/mTOR [] are on the right. While the MAPKinases mediate proliferative signals, the PI3K pathway enhances survival, resistance to apoptosis and synthesis of essential molecules necessary for growth and proliferation. Oncogenic mutations in KRAS stabilizes its binding with GTP, leading to the constitutive activation of its downstream signaling.
Paper: Genetic Signature of Human Pancreatic Cancer and Personalized Targeting. Stephan J. Reshkin, et al. Cells. 2024 Apr;13(7):602. PMC11011857, F3
Pathway figure: Genetic Signature of Human Pancreatic Cancer and Personalized Targeting
